Data on one enzyme class from the literature (BRENDA) (part 1 of 10)
Reaction: a phenyl acetate + H2O = a phenol + acetate

Enzyme: EC 3.1.1.2: arylesterase.
Class: Hydrolases > Acting on ester bonds > Carboxylic-ester hydrolases
Synonyms: More, A-esterase, paraoxonase, aromatic esterase, Aryl-ester hydrolase, K-45, ESt-A, paraoxonase 1, PON1, EstB, paraoxonase-1, HDL-PON1, paraoxonase1, DvvII, alpha-esterase, paraoxonase/arylesterase, PON-aryl, AREase, arylesterase, PON1/Aryl, ARE, EST-3, pyrethroid-resistance-associated esterase, aryldialkylphosphatase, phenyl acetate esterase, NTE-related esterase, neuropathy target esterase-related esterase, NRE, NRECV, PNPLA7, patatin-like phospholipase 7, NTE-related 1, NTE-R1, phenyl valerate esterase, SGNH-arylesterase, Sm23, (R)-specific SGNH arylesterase, SGNH arylesterase, EstR5, EST-1, EST-2, SacPox, SisLac, Saci_2140, VmutPLL, Vmut2255, serum paraoxonase/arylesterase 1, Est0881, gox0881, lp_1002, G3C9 rePON1
BRENDA pathways: non-pathway related
KEGG pathways: Aminobenzoate degradation; Microbial metabolism in diverse environments
MetaCyc pathways: 4-hydroxyacetophenone degradation; paraoxon degradation
Protein:
- Streptomyces olivochromogenes, Vibrio mimicus, Pseudomonas fluorescens, Macrobrachium lamarrei, Bos taurus, Felis catus, Cavia porcellus, Homo sapiens, Rattus norvegicus, Oryctolagus cuniculus, Brevundimonas diminuta, Avena fatua, Aedes aegypti, Lumbricus terrestris, Mus musculus, Sinorhizobium meliloti 1021, Sinorhizobium meliloti, Pseudomonas putida, Rhodopseudomonas palustris, Gluconobacter oxydans, Gluconobacter oxydans 621H [Johnson 1988, Musayev 1995, Kim 1993, Murthy 1980, Don 1975, Ecobichon 1974, Kitchen 1973, Bosmann 1972, Reiner 1995, Lee 1997, Gan 1991, Smolen 1991, Haagen 1992, Pond 1998, Debord 1998, La Du 1993, Rodrigo 1999, Kuo 1995, Vanhooke 1996, Lorentz 2001, Brushia 2001, Cummins 2001, Nguyen 2004, Cheeseman 2004, Flores 2005]
- further papers [Moon 2005, Juretic 2006, Chang 2008, Keskin 2009, Pasca 2010, Connelly 2009, Nguyen 2009, Hofmann 2009, Popa 2009, Samra 2010, Antognelli 2009, Otto 2010, Hwang 2010, Renault 2010, Camuzcuoglu 2009b, Hwang 2011, Harisa 2011, Valiyaveettil 2010, Valiyaveettil 2011a, Olivero-David 2011, Moghtaderi 2011, Hashemi 2011, Cayir 2010, Bayrak 2011, Duygu 2011]
- further papers [Wang 2010, Valiyaveettil 2011b, Dias 2014, Erzengin 2014, Debord 2014, Rosenblat 2012, Kartkaya 2013, Kirbas 2013, Kati 2014, Olama 2013, Tekin Koruk 2012, Mu 2012, Abulimite 2015, Tripathy 2017, Solmaz Avcikurt 2018, Kul 2017, Inmaculada 2016, Zsiros 2016, Arulkumar 2017, Bizon 2018, Kahveci 2015, Cebi 2015, Zargari 2016, Perla-Kajan 2018, Castellazzi 2016]
- further papers [Korkmaz 2016, Korkmaz 2015]
- 2 populations, one of which, Rothamsted, is suceptible to herbicides, while the other, Peldon, shows cross-resistance to multiple classes of herbicides; Alopecurus myosuroides [Cummins 2001]
- D70; Rhizobium leguminosarum, Rhizobium leguminosarum D70 [Grassano 2009]
- Holstein cows and Japanese Blacks; Bos taurus [Miyamoto 2005]
- Huebner, pyrethroid-resistant strain; Helicoverpa armigera, Helicoverpa armigera Huebner [Young 2005]
- baker's yeast; Saccharomyces cerevisiae [Toshimitsu 1986]
- chimeric mammalian dubbed G3C9-8His, obtained using directed evolution via gene shuffling of human, rabbit, rat and mouse genes; synthetic construct [Renault 2010]
- cv. Hunter; Triticum aestivum [Cummins 2001]
- enzyme associated with resistance to methyl-parathion; Diabrotica virgifera virgifera [Zhou 2004]
- healthy and individuals with coronary artery disease; Homo sapiens [Gur 2006]
- parsley; Petroselinum crispum [Matern 1983]
- recombinant enzyme diverged from wild-type with several amino acids from other enzyme genes; Oryctolagus cuniculus [Harel 2004]
- strain DSM 4304; Archaeoglobus fulgidus [Kim 2008]
- strains E109, S5080 and S5079; Bradyrhizobium japonicum [Grassano 2009]
- strains Lq51, Lq22, B36, B58, B399 and U137; Sinorhizobium meliloti [Grassano 2009]
- strains S587 and S5019; Bradyrhizobium elkanii [Grassano 2009]
- strains U510, LL30, LL32 and CH38; Mesorhizobium loti [Grassano 2009]
- A0A061D1S0; Pseudomonas oleovorans [Haernvall 2017]
- are (B5BLW5); Saccharolobus solfataricus, Saccharolobus solfataricus P1 [Park 2008]
- estA (Q9LAH7) (enzyme EstA, gene estA); Lactobacillus helveticus, Lactobacillus helveticus CNRZ32 [Fenster 2000]
- G0YFD9; uncultured organism [Wang 2011]
- GOX0881 (Q5FSJ2); Gluconobacter oxydans, Gluconobacter oxydans 621H [Navarro-Gonzalez 2012]
- lp_1002 (F9UMI7) (lipase/esterase); Lactiplantibacillus plantarum [Esteban-Torres 2014]
- M164_0332 (C4KKZ9); Sulfolobus islandicus, Sulfolobus islandicus M.16.4 [Hiblot 2012]
- opd (P0A434); Brevundimonas diminuta [Roodveldt 2005]
- PON1 (P27169); Homo sapiens [La Du 2001, Gaidukov 2005, Khersonsky 2005, Yeung 2004, Yeung 2005, Khersonsky 2006, Sumegova 2006, Santanam 2007, Nguyen 2006, Rochu 2007, Sirivarasai 2007, Can Demirdoegen 2008, Schulpis 2007a, Isik 2007, Schulpis 2007b, Renault 2006, Park 2006, Kanamori-Kataoka 2009, Tavori 2008, Yildiz 2008, Krzystek-Korpacka 2008, Kasprzak 2009, Garces 2008, Dullaart 2009, Liu 2008]
- PON1 (P27169); further papers [Camuzcuoglu 2009a, Parker-Katiraee 2008, Rock 2008, Stoltz 2008, Aksoy 2009, Moren 2008, Stevens 2008, Hu 2009, Karikas 2009, Richter 2009, Bajaj 2014, Bavec 2014, Bajaj 2013]
- PON1 (P27169) (chronic hepatitis patients and control subjects); Homo sapiens [Kilic 2005]

References:
[Johnson 1988] Johnson, K.G.; Fontana, J.D.; MacKenzie, C.R. Measurement of acetylxylan esterase in Streptomyces (1988), Methods Enzymol., 160, 551-560.
[Musayev 1995] Musayev, F.N.; Lee, Y.L.; Liaw, Y.C. Crystallization and preliminary X-ray crystallographic analysis of arylesterase from Vibrio mimicus (1995), Protein Sci., 4, 1931-1933.
[Toshimitsu 1986] Toshimitsu, N.; Hamada, H.; Kojima, M. Purification and some properties of an esterase from yeast (1986), J. Ferment. Technol., 64, 459-462.
[Kim 1993] Kim, K.K.; Hwang K.Y.; Choi, K.D.; Kang, J.H.; Yoo, O.J.; Suh, S.W. Crystallization and preliminary X-ray crystallographic analysis of arylesterase from Pseudomonas fluorescens (1993), Proteins, 15, 213-215.
[Matern 1983] Matern, U. Acylhydrolases from parsley (Petroselinum hortense). Relative distribution and properties of four esterases hydrolyzing malonic acid hemiesters of flavonoid glucosides (1983), Arch. Biochem. Biophys., 224, 261-271.
[Murthy 1980] Murthy, R.C.; Saxena, P. Esterase activity in the hepatopancreas of Macrobrachium lamerrei (Crustacea: Decapoda) (1980), Experientia, 36, 323-325.
[Don 1975] Don, M.M.; Masters, C.J.; Winzor, D.J. Further evidence for the concept of bovine plasma arylesterase as a lipoprotein (1975), Biochem. J., 151, 625-630.
[Ecobichon 1974] Ecobichon, D.J. Characterization of the esterases of feline serum (1974), Can. J. Biochem., 52, 1073-1078.
[Kitchen 1973] Kitchen, B.J.; Masters, C.J.; Winzor, D.J. Effects of lipid removal on the molecular size and kinetic properties of bovine plasma arylesterase (1973), Biochem. J., 135, 93-99.
[Bosmann 1972] Bosmann, H.B. Membrane marker enzymes. Characterization of an arylesterase of guinea pig cerebral cortex utilizing p-nitrophenyl acetate as substrate (1972), Biochim. Biophys. Acta, 276, 180-191.
[Reiner 1995] Reiner, E.; Simeon-Rudolf, V.; Skrinjaric-Spoljar, M. Catalytic properties and distribution profiles of paraoxonase and cholinesterase phenotypes in human sera (1995), Toxicol. Lett., 82/83, 447-452.
[Lee 1997] Lee, Y.L.; Chang, R.C.; Shaw, J.F. Facile purification of a C-terminal extended His-tagged Vibrio mimicus arylesterase and characterization of the purified enzyme (1997), J. Am. Oil Chem. Soc., 74, 1371-1376.
[Gan 1991] Gan, K.N.; Smolen, A.; Eckerson, H.W.; La Du, B.N. Purification of human serum paraoxonase/arylesterase. Evidence for one esterase catalyzing both activities (1991), Drug Metab. Dispos., 19, 100-106.
[Smolen 1991] Smolen, A.; Eckerson, H.W.; Gan, K.N.; Hailat, N.; La Du, B.N. Characteristics of the genetically determined allozymic forms of human serum paraoxonase/arylesterase (1991), Drug Metab. Dispos., 19, 107-112.
[Haagen 1992] Haagen, L.; Brock, A. A new automated method for phenotyping arylesterase (EC 3.1.1.2) based upon inhibition of enzymatic hydrolysis of 4-nitrophenyl acetate by phenyl acetate (1992), Eur. J. Clin. Chem. Clin. Biochem., 30, 391-395.
[Pond 1998] Pond, A.L.; Chambers, H.W.; Coyne, C.P.; Chamers, J.E. Purification of two rat hepatic proteins with A-esterase activity toward chlorpyrifos-oxon and paraoxon (1998), J. Pharmacol. Exp. Ther., 286, 1404-1411.
[Debord 1998] Debord, J.; Dantoine, T.; Bollinger, J.C.; Abraham, M.H.; Verneuil, B.; Merle, L. Inhibition of arylesterase by aliphatic alcohols (1998), Chem. Biol. Interact., 113, 105-115.
[La Du 1993] La Du, B.N.; Adkins, S.; Kuo, C.L.; Lipsig, D. Studies on human serum paraoxonase/arylesterase (1993), Chem. Biol. Interact., 87, 25-34.
[Rodrigo 1999] Rodrigo, L.; Gil, F.; Hernandez, A.F.; Pla, A. Identification of two rat liver proteins with paraoxonase activity: biochemical evidence for the identity of paraoxonase and arylesterase (1999), Chem. Biol. Interact., 119-120, 263-275.
[Kuo 1995] Kuo, C.L.; La Du, B.N. Comparison of purified human and rabbit serum paraoxonases (1995), Drug Metab. Dispos., 23, 935-944.
[La Du 2001] La Du, B.N.; Billecke, S.; Hsu, C.; Haley, R.W.; Broomfield, C.A. Serum paraoxonase (PON1) isozymes: the quantitative analysis of isozymes affecting individual sensitivity to environmental chemicals (2001), Drug Metab. Dispos., 29, 566-569.
[Vanhooke 1996] Vanhooke, J.L.; Benning, M.M.; Raushel, F.M.; Holden, H.M. Three-dimensional structure of the zinc-containing phosphotriesterase with the bound substrate analog diethyl 4-methylbenzylphosphonate (1996), Biochemistry, 35, 6020-6025.
[Lorentz 2001] Lorentz, K.; Wirtz, W.; Weiss, T. Continuous monitoring of arylesterase in human serum (2001), Clin. Chim. Acta, 308, 69-78.
[Fenster 2000] Fenster, K.M.; Parkin, K.L.; Steele, J.L. Characterization of an arylesterase from Lactobacillus helveticus CNRZ32 (2000), J. Appl. Microbiol., 88, 572-583.
[Brushia 2001] Brushia, R.J.; Forte, T.M.; Oda, M.N.; La Du, B.N.; Bielicki, J.K. Baculovirus-mediated expression and purification of human serum paraoxonase 1A (2001), J. Lipid Res., 42, 951-958.
[Cummins 2001] Cummins, I.; Burnet, M.; Edwards, R. Biochemical characterization of esterases active in hydrolysing xenobiotics in wheat and competing weeds (2001), Physiol. Plant., 113, 477-485.
[Gaidukov 2005] Gaidukov, L.; Tawfik, D.S. High affinity, stability, and lactonase activity of serum paraoxonase PON1 anchored on HDL with ApoA-I (2005), Biochemistry, 44, 11843-11854.
[Khersonsky 2005] Khersonsky, O.; Tawfik, D.S. Structure-reactivity studies of serum paraoxonase PON1 suggest that its native activity is lactonase (2005), Biochemistry, 44, 6371-6382.
[Yeung 2004] Yeung, D.T.; Josse, D.; Nicholson, J.D.; Khanal, A.; McAndrew, C.W.; Bahnson, B.J.; Lenz, D.E.; Cerasoli, D.M. Structure/function analyses of human serum paraoxonase (HuPON1) mutants designed from a DFPase-like homology model (2004), Biochim. Biophys. Acta, 1702, 67-77.
[Yeung 2005] Yeung, D.T.; Lenz, D.E.; Cerasoli, D.M. Analysis of active-site amino-acid residues of human serum paraoxonase using competitive substrates (2005), FEBS J., 272, 2225-2230.
[Nguyen 2004] Nguyen, S.D.; Sok, D.E. Effect of 3,4-dihydroxyphenylalanine on Cu2+-induced inactivation of HDL-associated paraoxonase1 and oxidation of HDL; inactivation of paraoxonase1 activity independent of HDL lipid oxidation (2004), Free Radic. Res., 38, 969-976.
[Khersonsky 2006] Khersonsky, O.; Tawfik, D.S. The histidine 115-histidine 134 dyad mediates the lactonase activity of mammalian serum paraoxonases (2006), J. Biol. Chem., 281, 7649-7656.
[Miyamoto 2005] Miyamoto, T.; Takahashi, Y.; Oohashi, T.; Sato, K.; Oikawa, S. Bovine paraoxonase 1 activities in serum and distribution in lipoproteins (2005), J. Vet. Med. Sci., 67, 243-248.
[Harel 2004] Harel, M.; Aharoni, A.; Gaidukov, L.; Brumshtein, B.; Khersonsky, O.; Meged, R.; Dvir, H.; Ravelli, R.B.G.; McCarthy, A.; Toker, L.; Silman, I.; Sussman, J.L.; Tawfik, D.S. Structure and evolution of the serum paraoxonase family of detoxifying and anti-atherosclerotic enzymes (2004), Nat. Struct. Mol. Biol., 11, 412-419.
[Roodveldt 2005] Roodveldt, C.; Tawfik, D.S. Directed evolution of phosphotriesterase from Pseudomonas diminuta for heterologous expression in Escherichia coli results in stabilization of the metal-free state (2005), Protein Eng. Des. Sel., 18, 51-58.
[Cheeseman 2004] Cheeseman, J.D.; Tocilj, A.; Park, S.; Schrag, J.D.; Kazlauskas, R.J. Structure of an aryl esterase from Pseudomonas fluorescens (2004), Acta Crystallogr. Sect. D, 60, 1237-1243.
[Young 2005] Young, S.J.; Gunning, R.V.; Moores, G.D. The effect of piperonyl butoxide on pyrethroid-resistance-associated esterases in Helicoverpa armigera (Huebner) (Lepidoptera: Noctuidae) (2005), Pest Manag. Sci., 61, 397-401.
[Zhou 2004] Zhou, X.; Scharf, M.E.; Sarath, G.; Meinke, L.J.; Chandler, L.D.; Siegfried, B.D. Partial purification and characterization of a methyl-parathion resistance-associated general esterase in Diabrotica virgifera virgifera (Coleoptera: Chrysomelidae) (2004), Pestic. Biochem. Physiol., 78, 114-125.
[Flores 2005] Flores, A.E.; Albeldano-Vazquez, W.; Salas, I.F.; Badii, M.H.; Becerra, H.L.; Garcia, G.P.; Fuentes, S.L.; Brogdon, W.G.; Black, W.C.I.V.; Beaty, B. Elevated a-esterase levels associated with permethrin tolerance in Aedes aegypti (L.) from Baja California, Mexico (2005), Pestic. Biochem. Physiol., 82, 66-78.
[Moon 2005] Moon, A.P.; Smith, T.J. Organophosphate inhibition of an arylesterase from Lumbricus terrestris and reversal by pralidoxime (2005), Soil Biol. Biochem., 37, 1211-1213.
[Kilic 2005] Kilic, S.S.; Aydin, S.; Kilic, N.; Erman, F.; Celik, I. Serum arylesterase and paraoxonase activity in patients with chronic hepatitis (2005), World J. Gastroenterol., 11, 7351-7354.
[Sumegova 2006] Sumegova, K.; Blazicek, P.; Waczulikova, I.; Zitnanova, I.; Durackova, Z. Activity of paraoxonase 1 (PON1) and its relationship to markers of lipoprotein oxidation in healthy Slovaks (2006), Acta Biochim. Pol., 53, 783-787.
[Juretic 2006] Juretic, D.; Motejlkova, A.; Kunovi?, B.; Reki?, B.; Flegar-Mestri?, Z.; Vuji?, L.; Mesi?, R.; Lukac-Bajalo, J.; Simeon-Rudolf, V. Paraoxonase/arylesterase in serum of patients with type II diabetes mellitus (2006), Acta Pharm., 56, 59-68.
[Santanam 2007] Santanam, N.; Parthasarathy, S. Aspirin is a substrate for paraoxonase-like activity: implications in atherosclerosis (2007), Atherosclerosis, 191, 272-275.
[Nguyen 2006] Nguyen, S.D.; Sok, D.E. Preferable stimulation of PON1 arylesterase activity by phosphatidylcholines with unsaturated acyl chains or oxidized acyl chains at sn-2 position (2006), Biochim. Biophys. Acta, 1758, 499-508.
[Rochu 2007] Rochu, D.; Renault, F.; Clery-Barraud, C.; Chabriere, E.; Masson, P. Stability of highly purified human paraoxonase (PON1): Association with human phosphate binding protein (HPBP) is essential for preserving its active conformation(s) (2007), Biochim. Biophys. Acta, 1774, 874-883.
[Sirivarasai 2007] Sirivarasai, J.; Kaojarern, S.; Yoovathaworn, K.; Sura, T. Paraoxonase (PON1) polymorphism and activity as the determinants of sensitivity to organophosphates in human subjects (2007), Chem. Biol. Interact., 168, 184-192.
[Can Demirdoegen 2008] Can Demirdoegen, B.; Tuerkanoglu, A.; Bek, S.; Sanisoglu, Y.; Demirkaya, S.; Vural, O.; Arinc, E.; Adali, O. Paraoxonase/arylesterase ratio, PON1 192Q/R polymorphism and PON1 status are associated with increased risk of ischemic stroke (2008), Clin. Biochem., 41, 1-9.
[Schulpis 2007a] Schulpis, K.H.; Karikas, G.A.; Bartzeliotou, A.; Papakonstantinou, E.D.; Kalogerakou, M.; Tsakiris, S. The effect of diet on paraoxonase 1/arylesterase activities in patients with disorders of galactose metabolism (2007), Clin. Endocrinol. (Oxf.), 67, 687-692.
[Isik 2007] Isik, A.; Koca, S.S.; Ustundag, B.; Celik, H.; Yildirim, A. Paraoxonase and arylesterase levels in rheumatoid arthritis (2007), Clin. Rheumatol., 26, 342-348.
[Gur 2006] Gur, M.; Aslan, M.; Yildiz, A.; Demirbag, R.; Yilmaz, R.; Selek, S.; Erel, O.; Ozdogru, I. Paraoxonase and arylesterase activities in coronary artery disease (2006), Eur. J. Clin. Invest., 36, 779-787.
[Schulpis 2007b] Schulpis, K.H.; Bartzeliotou, A.; Tsakiris, S.; Gounaris, A.; Papassotiriou, I. Serum paraoxonase/arylesterase activities in phenylketonuric patients on diet (2007), Eur. J. Clin. Nutr., 61, 803-808.
[Renault 2006] Renault, F.; Chabriere, E.; Andrieu, J.; Dublet, B.; Masson, P.; Rochu, D. Tandem purification of two HDL-associated partner proteins in human plasma, paraoxonase (PON1) and phosphate binding protein (HPBP) using hydroxyapatite chromatography (2006), J. Chromatogr. B, 836, 15-21.
[Park 2006] Park, C.H.; Nguyen, S.D.; Kim, M.R.; Jeong, T.S.; Sok, D.E. Differential effect of lysophospholipids on activities of human plasma paraoxonase1, either soluble or lipid-bound (2006), Lipids, 41, 371-380.
[Kanamori-Kataoka 2009] Kanamori-Kataoka, M.; Seto, Y. Paraoxonase activity against nerve gases measured by capillary electrophoresis and characterization of human serum paraoxonase (PON1) polymorphism in the coding region (Q192R) (2009), Anal. Biochem., 385, 94-100.
[Tavori 2008] Tavori, H.; Khatib, S.; Aviram, M.; Vaya, J. Characterization of the PON1 active site using modeling simulation, in relation to PON1 lactonase activity (2008), Bioorg. Med. Chem., 16, 7504-7509.
[Yildiz 2008] Yildiz, A.; Gur, M.; Demirbag, R.; Yilmaz, R.; Akyol, S.; Aslan, M.; Erel, O. Paraoxonase and arylesterase activities in untreated dipper and non-dipper hypertensive patients (2008), Clin. Biochem., 41, 779-784.
[Krzystek-Korpacka 2008] Krzystek-Korpacka, M.; Boehm, D.; Matusiewicz, M.; Diakowska, D.; Grabowski, K.; Gamian, A. Paraoxonase 1 (PON1) status in gastroesophageal malignancies and associated paraneoplastic syndromes - connection with inflammation (2008), Clin. Biochem., 41, 804-811.
[Kasprzak 2009] Kasprzak, M.; Iskra, M.; Majewski, W.; Wielkoszynski, T. Arylesterase and paraoxonase activity of paraoxonase (PON1) affected by ischemia in the plasma of patients with arterial occlusion of the lower limbs (2009), Clin. Biochem., 42, 50-56.
[Garces 2008] Garces, C.; Lopez-Simon, L.; Rubio, R.; Benavente, M.; Cano, B.; Ortega, H.; de Oya, M. High-density lipoprotein cholesterol and paraoxonase 1 (PON1) genetics and serum PON1 activity in prepubertal children in Spain (2008), Clin. Chem. Lab. Med., 46, 809-813.
[Dullaart 2009] Dullaart, R.P.; de Vries, R.; Sluiter, W.J.; Voorbij, H.A. High plasma C-reactive protein (CRP) is related to low paraoxonase-I (PON-I) activity independently of high leptin and low adiponectin in type 2 diabetes mellitus (2009), Clin. Endocrinol. (Oxf.), 70, 221-226.
[Liu 2008] Liu, Y.; Mackness, B.; Mackness, M. Comparison of the ability of paraoxonases 1 and 3 to attenuate the in vitro oxidation of low-density lipoprotein and reduce macrophage oxidative stress (2008), Free Radic. Biol. Med., 45, 743-748.
[Chang 2008] Chang, P.; Long, D.; Sun, Q.; Wang, Q.; Bu, Y.; Wu, Y. Identification and characterization of a splice variant of the catalytic domain of mouse NTE-related esterase (2008), Gene, 417, 43-50.
[Camuzcuoglu 2009a] Camuzcuoglu, H.; Arioz, D.T.; Toy, H.; Kurt, S.; Celik, H.; Erel, O. Serum paraoxonase and arylesterase activities in patients with epithelial ovarian cancer (2009), Gynecol. Oncol., 112, 481-485.
[Parker-Katiraee 2008] Parker-Katiraee, L.; Bousiaki, E.; Monk, D.; Moore, G.E.; Nakabayashi, K.; Scherer, S.W. Dynamic variation in allele-specific gene expression of Paraoxonase-1 in murine and human tissues (2008), Hum. Mol. Genet., 17, 3263-3270.
[Keskin 2009] Keskin, M.; Dolar, E.; Dirican, M.; Kiyici, M.; Yilmaz, Y.; Gurel, S.; Nak, S.G.; Erdinc, S.; Gulten, M. Baseline and salt-stimulated paraoxonase and arylesterase activities in patients with chronic liver disease: Relation with disease severity (2009), Intern. Med. J., 39, 243-248.
[Rock 2008] Rock, W.; Rosenblat, M.; Miller-Lotan, R.; Levy, A.P.; Elias, M.; Aviram, M. Consumption of wonderful variety pomegranate juice and extract by diabetic patients increases paraoxonase 1 association with high-density lipoprotein and stimulates its catalytic activities (2008), J. Agric. Food Chem., 56, 8704-8713.
[Park 2008] Park, Y.J.; Yoon, S.J.; Lee, H.B. A novel thermostable arylesterase from the archaeon Sulfolobus solfataricus P1: purification, characterization, and expression (2008), J. Bacteriol., 190, 8086-8095.
[Pasca 2010] Pasca, S.P.; Dronca, E.; Nemes, B.; Kaucsar, T.; Endreffy, E.; Iftene, F.; Benga, I.; Cornean, R.; Dronca, M. Paraoxonase 1 activities and polymorphisms in autism spectrum disorders (2010), J. Cell. Mol. Med., 14, 600-607.
[Stoltz 2008] Stoltz, D.A.; Ozer, E.A.; Taft, P.J.; Barry, M.; Liu, L.; Kiss, P.J.; Moninger, T.O.; Parsek, M.R.; Zabner, J. Drosophila are protected from Pseudomonas aeruginosa lethality by transgenic expression of paraoxonase-1 (2008), J. Clin. Invest., 118, 3123-3131.
[Aksoy 2009] Aksoy, H.; Aksoy, A.N.; Ozkan, A.; Polat, H. Serum lipid profile, oxidative status, and paraoxonase 1 activity in hyperemesis gravidarum (2009), J. Clin. Lab. Anal., 23, 105-109.
[Moren 2008] Moren, X.; Deakin, S.; Liu, M.L.; Taskinen, M.R.; James, R.W. HDL subfraction distribution of paraoxonase-1 and its relevance to enzyme activity and resistance to oxidative stress (2008), J. Lipid Res., 49, 1246-1253.
[Connelly 2009] Connelly, P.W.; Zinman, B.; Maguire, G.F.; Mamakeesick, M.; Harris, S.B.; Hegele, R.A.; Retnakaran, R.; Hanley, A.J. Association of the novel cardiovascular risk factors paraoxonase 1 and cystatin C in type 2 diabetes (2009), J. Lipid Res., 50, 1216-1222.
[Kim 2008] Kim, S.B.; Lee, W.; Ryu, Y.W. Cloning and characterization of thermostable esterase from Archaeoglobus fulgidus (2008), J. Microbiol., 46, 100-107.
[Stevens 2008] Stevens, R.C.; Suzuki, S.M.; Cole, T.B.; Park, S.S.; Richter, R.J.; Furlong, C.E. Engineered recombinant human paraoxonase 1 (rHuPON1) purified from Escherichia coli protects against organophosphate poisoning (2008), Proc. Natl. Acad. Sci. USA, 105, 12780-12784.
[Hu 2009] Hu, X.; Jiang, X.; Lenz, D.E.; Cerasoli, D.M.; Wallqvist, A. In silico analyses of substrate interactions with human serum paraoxonase 1 (2009), Proteins, 75, 486-498.
[Karikas 2009] Karikas, G.A.; Schulpis, K.H.; Bartzeliotou, A.; Regoutas, S.; Thanopoulou, C.; Papaevangelou, V.; Giannoulia-Karantana, A.; Papassotiriou, I.; Fytou-Pallikari, A. Early effects of sodium valproate monotherapy on serum paraoxonase/arylesterase activities (2009), Scand. J. Clin. Lab. Invest., 69, 31-35.
[Richter 2009] Richter, R.J.; Jarvik, G.P.; Furlong, C.E. Paraoxonase 1 (PON1) status and substrate hydrolysis (2009), Toxicol. Appl. Pharmacol., 235, 1-9.
[Nguyen 2009] Nguyen, S.D.; Hung, N.D.; Cheon-Ho, P.; Ree, K.M.; Dai-Eun, S. Oxidative inactivation of lactonase activity of purified human paraoxonase 1 (PON1) (2009), Biochim. Biophys. Acta, 1790, 155-160.
[Hofmann 2009] Hofmann, J.; Keifer, M.; Furlong, C.; De Roos, A.; Farin, F.; Fenske, R.; van Belle, G.; Checkoway, H. Serum cholinesterase inhibition in relation to paraoxonase-1 (PON1) status among organophosphate-Exposed agricultural pesticide handlers (2009), Environ. Health Perspect., 117, 1402-1408.
[Popa 2009] Popa, C.; van Tits, L.J.; Barrera, P.; Lemmers, H.L.; van den Hoogen, F.H.; van Riel, P.L.; Radstake, T.R.; Netea, M.G.; Roest, M.; Stalenhoef, A.F. Anti-inflammatory therapy with tumour necrosis factor alpha inhibitors improves high-density lipoprotein cholesterol antioxidative capacity in rheumatoid arthritis patients (2009), Ann. Rheum. Dis., 68, 868-872.
[Samra 2010] Samra, Z.Q.; Shabir, S.; Rehmat, Z.; Zaman, M.; Nazir, A.; Dar, N.; Athar, M.A. Synthesis of cholesterol-conjugated magnetic nanoparticles for purification of human paraoxonase 1 (2010), Appl. Biochem. Biotechnol., 162, 671-686.
[Antognelli 2009] Antognelli, C.; Gambelunghe, A.; Del Buono, C.; Murgia, N.; Talesa, V.N.; Muzi, G. Crystalline silica Min-U-Sil 5 induces oxidative stress in human bronchial epithelial cells BEAS-2B by reducing the efficiency of antiglycation and antioxidant enzymatic defenses (2009), Chem. Biol. Interact., 182, 13-21.
[Otto 2010] Otto, T.C.; Kasten, S.A.; Kovaleva, E.; Liu, Z.; Buchman, G.; Tolosa, M.; Davis, D.; Smith, J.R.; Balcerzak, R.; Lenz, D.E.; Cerasoli, D.M. Purification and characterization of functional human paraoxonase-1 expressed in Trichoplusia ni larvae (2010), Chem. Biol. Interact., 187, 388-392.
[Hwang 2010] Hwang, H.; Kim, S.; Yoon, S.; Ryu, Y.; Lee, S.Y.; Kim, T.D. Characterization of a novel oligomeric SGNH-arylesterase from Sinorhizobium meliloti 1021 (2010), Int. J. Biol. Macromol., 46, 145-152.
[Renault 2010] Renault, F.; Carus, T.; Clery-Barraud, C.; Elias, M.; Chabriere, E.; Masson, P.; Rochu, D. Integrative analytical approach by capillary electrophoresis and kinetics under high pressure optimized for deciphering intrinsic and extrinsic cofactors that modulate activity and stability of human paraoxonase (PON1) (2010), J. Chromatogr. B Analyt. Technol. Biomed. Life Sci., 878, 1346-1355.
[Camuzcuoglu 2009b] Camuzcuoglu, H.; Toy, H.; Cakir, H.; Celik, H.; Erel, O. Decreased paraoxonase and arylesterase activities in the pathogenesis of future atherosclerotic heart disease in women with gestational diabetes mellitus (2009), J. Womens Health (Larchmt), 18, 1435-1439.
[Grassano 2009] Grassano, A.E.; Ronchi, A.L.; Garcia, P.G.; Mazzaferro, L.; Breccia, J.D. Quantitative relationship between maximum growth rates and the intracellular pattern of alpha-esterase and beta-esterase activity of leguminous infecting bacteria (2009), New Biotechnol., 26, 234-238.
[Hwang 2011] Hwang, H.; Kim, S.; Park, S.; Ngo, T.D.; Kim, K.K.; Kim, T.D. Crystallization and diffraction analysis of Sm23: an SGNH-family arylesterase from Sinorhizobium meliloti 1021 (2011), Acta Crystallogr. Sect. F, 67, 572-574.
[Wang 2011] Wang, G.; Meng, K.; Luo, H.; Wang, Y.; Huang, H.; Shi, P.; Pan, X.; Yang, P.; Yao, B. Molecular cloning and characterization of a novel SGNH arylesterase from the goat rumen contents (2011), Appl. Microbiol. Biotechnol., 91, 1561-1570.
[Harisa 2011] Harisa, G. L-arginine ameliorates arylesterase/paraoxonase activity of paraoxonase-1 in hypercholesterolemic rats (2011), Asian J. Biochem., 6, 263-272.
[Valiyaveettil 2010] Valiyaveettil, M.; Alamneh, Y.; Biggemann, L.; Soojhawon, I.; Doctor, B.P.; Nambiar, M.P. Efficient hydrolysis of the chemical warfare nerve agent tabun by recombinant and purified human and rabbit serum paraoxonase 1 (2010), Biochem. Biophys. Res. Commun., 403, 97-102.
[Valiyaveettil 2011a] Valiyaveettil, M.; Alamneh, Y.; Rezk, P.; Biggemann, L.; Perkins, M.W.; Sciuto, A.M.; Doctor, B.P.; Nambiar, M.P. Protective efficacy of catalytic bioscavenger, paraoxonase 1 against sarin and soman exposure in guinea pigs (2011), Biochem. Pharmacol., 81, 800-809.
[Olivero-David 2011] Olivero-David, R.; Schultz-Moreira, A.; Vazquez-Velasco, M.; Gonzalez-Torres, L.; Bastida, S.; Benedi, J.; Isabel Sanchez-Reus, M.; Jose Gonzalez-Munoz, M.; Sanchez-Muniz, F.J. Effects of Nori- and Wakame-enriched meats with or without supplementary cholesterol on arylesterase activity, lipaemia and lipoproteinaemia in growing Wistar rats (2011), Br. J. Nutr., 106, 1476-1486.
[Moghtaderi 2011] Moghtaderi, A.; Hashemi, M.; Dabiri, S.; Moazeni-Roodi, A.; Hosseini, M. Serum paraoxonase and arylesterase activities in patients with lacunar infarction: a case control study (2011), Clin. Biochem., 44, 288-292.
[Hashemi 2011] Hashemi, M.; Kordi-Tamandani, D.M.; Sharifi, N.; Moazeni-Roodi, A.; Kaykhaei, M.A.; Narouie, B.; Torkmanzehi, A. Serum paraoxonase and arylesterase activities in metabolic syndrome in Zahedan, southeast Iran (2011), Eur. J. Endocrinol., 164, 219-222.
[Cayir 2010] Cayir, K.; Bilici, M.; Tekin, S.; Kara, F.; Turkyilmaz, A.; Yildirim, A. Serum paraoxonase and arylesterase activities in esophageal cancer: A controlled study (2010), Eur. J. Gen. Med., 7, 398-403.
[Bayrak 2011] Bayrak, A.; Bayrak, T.; Demirpence, E.; Kilinc, K. Differential hydrolysis of homocysteine thiolactone by purified human serum (192)Q and (192)R PON1 isoenzymes (2011), J. Chromatogr. B, 879, 49-55.
[Duygu 2011] Duygu, F.; Tekin Koruk, S.; Aksoy, N. Serum paraoxonase and arylesterase activities in various forms of hepatitis B virus infection (2011), J. Clin. Lab. Anal., 25, 311-316.
[Wang 2010] Wang, L.; Mavisakalyan, V.; Tillier, E.R.; Clark, G.W.; Savchenko, A.V.; Yakunin, A.F.; Master, E.R. Mining bacterial genomes for novel arylesterase activity (2010), Microb. Biotechnol., 3, 677-690.
[Valiyaveettil 2011b] Valiyaveettil, M.; Alamneh, Y.; Biggemann, L.; Soojhawon, I.; Farag, H.A.; Agrawal, P.; Doctor, B.P.; Nambiar, M.P. In vitro efficacy of paraoxonase 1 from multiple sources against various organophosphates (2011), Toxicol. In Vitro, 25, 905-913.
[Hiblot 2012] Hiblot, J.; Gotthard, G.; Chabriere, E.; Elias, M. Structural and enzymatic characterization of the lactonase SisLac from Sulfolobus islandicus (2012), PLoS One, 7, e47028.
[Dias 2014] Dias, C.; Batuca, J.; Marinho, A.; Caixas, U.; Monteiro, E.; Antunes, A.; Pereira, S. Quantification of the arylesterase activity of paraoxonase-1 in human blood (2014), Anal. Methods, 6, 289-294.
[Erzengin 2014] Erzengin, M.; Demir, D.; Arslan, M.; Sinan, S. Purification and characterization of paraoxonase 1 (PON1) from Swiss Black, Holstein, and Montofon bovines (2014), Appl. Biochem. Biotechnol., 173, 1597-1606.
[Bajaj 2014] Bajaj, P.; Aggarwal, G.; Tripathy, R.K.; Pande, A.H. Interplay between amino acid residues at positions 192 and 115 in modulating hydrolytic activities of human paraoxonase 1 (2014), Biochimie, 105, 202-210.
[Bavec 2014] Bavec, A.; Knez, D.; Makovec, T.; Stojan, J.; Gobec, S.; Golicnik, M. Exploring the aryl esterase catalysis of paraoxonase-1 through solvent kinetic isotope effects and phosphonate-based isosteric analogues of the tetrahedral reaction intermediate (2014), Biochimie, 106, 184-186.
[Debord 2014] Debord, J.; Bollinger, J.C.; Harel, M.; Dantoine, T. Temperature dependence of binding and catalysis for human serum arylesterase/paraoxonase (2014), Biochimie, 97, 72-77.
[Rosenblat 2012] Rosenblat, M.; Ward, S.; Volkova, N.; Hayek, T.; Aviram, M. VLDL triglycerides inhibit HDL-associated paraoxonase 1 (PON1) activity: in vitro and in vivo studies (2012), Biofactors, 38, 292-299.
[Kartkaya 2013] Kartkaya, K.; Oglakci, A.; sentuerk, H.; Bayramoglu, G.; Canbek, M.; Kanbak, G. Investigation of the possible protective role of gallic acid on paraoxanase and arylesterase activities in livers of rats with acute alcohol intoxication (2013), Cell Biochem. Funct., 31, 208-213.
[Navarro-Gonzalez 2012] Navarro-Gonzalez, I.; Sanchez-Ferrer, A.; Garcia-Carmona, F. Molecular characterization of a novel arylesterase from the wine-associated acetic acid bacterium Gluconobacter oxidans 621H (2012), J. Agric. Food Chem., 60, 10789-10795.
[Esteban-Torres 2014] Esteban-Torres, M.; Barcenilla, J.M.; Mancheno, J.M.; de las Rivas, B.; Munoz, R. Characterization of a versatile arylesterase from Lactobacillus plantarum active on wine esters (2014), J. Agric. Food Chem., 62, 5118-5125.
[Kirbas 2013] Kirbas, A.; Kirbas, S.; Anlar, O.; Efe, H.; Yilmaz, A. Serum paraoxonase and arylesterase activity and oxidative status in patients with multiple sclerosis (2013), J. Clin. Neurosci., 20, 1106-1109.
[Kati 2014] Kati, C.; Karadas, S.; Aslan, M.; Gonullu, H.; Duran, L.; Demir, H. Serum paraoxonase and arylesterase activities and oxidative stress levels in patients with SSRI intoxication (2014), J. Membr. Biol., 247, 17-21.
[Bajaj 2013] Bajaj, P.; Tripathy, R.K.; Aggarwal, G.; Pande, A.H. Characterization of human paraoxonase 1 variants suggest that His residues at 115 and 134 positions are not always needed for the lactonase/arylesterase activities of the enzyme (2013), Protein Sci., 22, 1799-1807.
[Olama 2013] Olama, S.M.; Elarman, M.M. Evaluation of paraoxonase and arylesterase activities in Egyptian patients with ankylosing spondylitis (2013), Rheumatol. Int., 33, 1487-1494.
[Tekin Koruk 2012] Tekin Koruk, S.; Aksoy, N.; Hamidanoglu, M.; Karsen, H.; Unlu, S.; Bilinc, H. The activity of paraoxonase and arylesterase in patients with osteomyelitis (2012), Scand. J. Clin. Lab. Invest., 72, 513-517.
[Mu 2012] Mu, X.; Yu, N.; Wang, C.; Zou, X.; Abulimite, Z.; Xia, Z. Evaluation of a new substrate for measurement of serum PON arylesterase activity (2012), Talanta, 88, 711-716.
[Abulimite 2015] Abulimite, Z.; Mu, X.; Xiao, S.; Liu, M.; Li, Q.; Chen, G. New chemiluminescent substrates of paraoxonase 1 with improved specificity synthesis and properties (2015), Appl. Biochem. Biotechnol., 176, 301-316 .
[Tripathy 2017] Tripathy, R.K.; Aggarwal, G.; Bajaj, P.; Kathuria, D.; Bharatam, P.V.; Pande, A.H. Towards understanding the catalytic mechanism of human paraoxonase 1 experimental and in silico mutagenesis studies (2017), Appl. Biochem. Biotechnol., 182, 1642-1662 .
[Solmaz Avcikurt 2018] Solmaz Avcikurt, A.; Korkut, O. Effect of certain non-steroidal anti-inflammatory drugs on the paraoxonase 2 (PON2) in human monocytic cell line U937 (2018), Arch. Physiol. Biochem., 124, 378-382 .
[Kul 2017] Kul, A.; Uzkeser, H.; Ozturk, N. Paraoxonase and arylesterase levels in Behcets disease and their relations with the disease activity (2017), Biochem. Genet., 55, 335-344 .
[Inmaculada 2016] Inmaculada, N.; Francisco, G. Characterization of cross-linked immobilized arylesterase from Gluconobacter oxydans 621H with activity toward cephalosporin C and 7-aminocephalosporanic acid (2016), Biotechnol. Prog., 32, 36-42 .
[Zsiros 2016] Zsiros, N.; Koncsos, P.; Lorincz, H.; Seres, I.; Katko, M.; Szentpeteri, A.; Varga, V.E.; Fueloep, P.; Paragh, G.; Harangi, M. Paraoxonase-1 arylesterase activity is an independent predictor of myeloperoxidase levels in overweight patients with or without cardiovascular complications (2016), Clin. Biochem., 49, 862-867 .
[Arulkumar 2017] Arulkumar, M.; Vijayan, R.; Penislusshiyan, S.; Sathishkumar, P.; Angayarkanni, J.; Palvannan, T. Alteration of paraoxonase, arylesterase and lactonase activities in people around fluoride endemic area of Tamil Nadu, India (2017), Clin. Chim. Acta, 471, 206-215 .
[Bizon 2018] Bizon, A.; Milnerowicz, H. The effect of divalent metal chelators and cadmium on serum phosphotriesterase, lactonase and arylesterase activities of paraoxonase 1 (2018), Environ. Toxicol. Pharmacol., 58, 77-83 .
[Kahveci 2015] Kahveci, H.; Laloglu, F.; Kilic, O.; Ciftel, M.; Yildirim, A.; Orbak, Z.; Ertekin, V.; Laloglu, E. Serum paraoxonase and arylesterase values as antioxidants in healthy premature infants at fasting and posprandial times (2015), Eur. Rev. Med. Pharmacol. Sci., 19, 1761-1765 .
[Cebi 2015] Cebi, A.; Akgun, E.; Esen, R.; Demir, H.; Cifci, A. The activities of serum paraoxonase and arylesterase and lipid profile in acute myeloid leukemia preliminary results (2015), Eur. Rev. Med. Pharmacol. Sci., 19, 4590-4594 .
[Zargari 2016] Zargari, M.; Sharafeddin, F.; Mahrooz, A.; Alizadeh, A.; Masoumi, P. The common variant Q192R at the paraoxonase 1 (PON1) gene and its activity are responsible for a portion of the altered antioxidant status in type 2 diabetes (2016), Exp. Biol. Med., 241, 1489-1496 .
[Perla-Kajan 2018] Perla-Kajan, J.; Borowczyk, K.; Glowacki, R.; Nygard, O.; Jakubowski, H. Paraoxonase 1 Q192R genotype and activity affect homocysteine thiolactone levels in humans (2018), FASEB J., 32, 6019 .
[Castellazzi 2016] Castellazzi, M.; Trentini, A.; Romani, A.; Valacchi, G.; Bellini, T.; Bonaccorsi, G.; Fainardi, E.; Cavicchio, C.; Passaro, A.; Zuliani, G.; Cervellati, C. Decreased arylesterase activity of paraoxonase-1 (PON-1) might be a common denominator of neuroinflammatory and neurodegenerative diseases (2016), Int. J. Biochem. Cell Biol., 81, 356-363 .
[Haernvall 2017] Haernvall, K.; Zitzenbacher, S.; Yamamoto, M.; Schick, M.B.; Ribitsch, D.; Guebitz, G.M. A new arylesterase from Pseudomonas pseudoalcaligenes can hydrolyze ionic phthalic polyesters (2017), J. Biotechnol., 257, 70-77 .
[Korkmaz 2016] Korkmaz, H.; Tabur, S.; Ozkaya, M.; Oguz, E.; Elboga, U.; Aksoy, N.; Akarsu, E. Paraoxonase and arylesterase levels in autoimmune thyroid diseases (2016), Redox Rep., 21, 227-231 .
[Korkmaz 2015] Korkmaz, H.; Tabur, S.; Oezkaya, M.; Aksoy, N.; Yildiz, H.; Akarsu, E. Paraoxonase and arylesterase activities in patients with papillary thyroid cancer (2015), Scand. J. Clin. Lab. Invest., 75, 259-264 .